Automatic matches of the figure's words to Homo sapiens gene names (unchecked): OGT, OGA, HTT

Caption: A) Uridine diphospho-β-N-acetylglucosamine (UDP-GlcNAc) is synthesized from glucose by hexose biosynthetic pathway (HBP), and acts as a source of monosaccharide N-acetylglucosamine (GlcNAc). The enzymes and the biosynthetic pathways involved in the process are depicted. Covalent attachment of GlcNAc to nuclear and cytosolic proteins is referred to as O-GlcNAcylation, which is catalyzed by a single enzyme, O-GlcNAc transferase (OGT), and the removal catalyzed by O-GlcNAcase (OGA). B) In Alzheimer’s disease brain, TAU phosphorylation has been found to be inversely related to tau O-GlcNAcylation. However, in Neuro2A cells, overexpression of OGA enhanced autophagy, decreased mutant HUNTINGTIN, and attenuated toxicity. Overexpression of OGT attenuated autophagy, and exacerbated mutant HUNTINGTIN accumulation and toxicity.
Paper: Regulation of autophagy by protein post-translational modification. Willayat Wani, et al. Lab Invest. ;95(1):14-25. PMC4454381, F4
Pathway figure: Regulation of autophagy by protein post-translational modification
